Arrhythmogenic right ventricular cardiomyopathy
Bos taurus pathway, WikiPathways WP3195
This pathway was inferred from Homo sapiens pathway WP2118 with a 96.0% conversion rate.
Classified as: arrhythmogenic right ventricular cardiomyopathy pathway

Adapted from KEGG: http://www.genome.jp/kegg/pathway/hsa/hsa05412.html

Interactions (the order is not curated; it follows the arrows of the diagram):
1. Calcium leads to hsa:10368 hsa:10369 hsa:27091 hsa:27092 hsa:55799 hsa:59283 hsa:59284 hsa:59285 hsa:775 hsa:776 hsa:778 hsa:779 hsa:781 hsa:782 hsa:783 hsa:784 hsa:785 hsa:786 hsa:9254 hsa:93589 (CACNG3, CACNG2, CACNG5, CACNG4, CACNA2D3, CACNG8, CACNG7, CACNG6, CACNA1C, CACNA1D, CACNA1F, CACNA1S, CACNA2D1, CACNB1, CACNB2, CACNB3, CACNB4, CACNG1, CACNA2D2, CACNA2D4) (dashed line; PCrel;18;4; activation; -->)
2. hsa:10368 hsa:10369 hsa:27091 hsa:27092 hsa:55799 hsa:59283 hsa:59284 hsa:59285 hsa:775 hsa:776 hsa:778 hsa:779 hsa:781 hsa:782 hsa:783 hsa:784 hsa:785 hsa:786 hsa:9254 hsa:93589 (CACNG3, CACNG2, CACNG5, CACNG4, CACNA2D3, CACNG8, CACNG7, CACNG6, CACNA1C, CACNA1D, CACNA1F, CACNA1S, CACNA2D1, CACNB1, CACNB2, CACNB3, CACNB4, CACNG1, CACNA2D2, CACNA2D4) leads to RYR2 (dashed line; PCrel;18;4; activation; -->)
3. RYR2 leads to Hyperactivation or hypersensitivity to calcium (dashed line)
4. Hyperactivation or hypersensitivity to calcium leads to Imbalance of calcium homeostasis (dashed line)
5. Imbalance of calcium homeostasis leads to Distribution of normal excitation-contraction coupling (dashed line)
6. Distribution of normal excitation-contraction coupling leads to Apoptosis and/or necrosis (dashed line)
7. Apoptosis and/or necrosis leads to Inflammation (dashed line)
8. Inflammation leads to Replacement of RV (later LV) myocardium by fibrofatty tissue (dashed line)
9. Replacement of RV (later LV) myocardium by fibrofatty tissue leads to Symptomatic arrhythmias (dashed line)
10. Symptomatic arrhythmias leads to RV (and LV) failure (dashed line)
11. DAG1 -- LAMA2
12. DAG1 -- DAG1 (PPrel;11;12; binding/association; ---)
13. DAG1 -- DMD
14. hsa:3688 hsa:3690 hsa:3691 hsa:3693 hsa:3694 hsa:3695 hsa:3696 (ITGB1, INTB3 (ITGB3), ITGB4, ITGB5, ITGB6, ITGB7, ITGB8) -- hsa:60 hsa:71 (ACTB, ACTG1)
15. Sodium leads to Sodium [sarcoplasmic reticulum]
16. Calcium [sarcoplasmic reticulum] leads to Calcium
17. Calcium leads to Calcium
18. Calcium [sarcoplasmic reticulum] leads to Calcium [sarcoplasmic reticulum]
19. CDH2 -- CDH2 (PPrel;55;56; binding/association; ---)
20. DSC2 leads to DSC2 (PPrel;23;24; missing interaction; -/-)
21. CTNNB1 leads to hsa:51176 hsa:6932 hsa:6934 hsa:83439 (LEF1, TCF7, TCFL2 (TCF7L2), TCF7L1) (dashed line; PPrel;64;63; activation; -->)
22. DSG2 leads to DSG2 (PPrel;25;26; missing interaction; -/-)
23. DSC2 leads to DSG2 (PPrel;27;28; missing interaction; -/-)
24. DSP leads to hsa:51176 hsa:6932 hsa:6934 hsa:83439 (LEF1, TCF7, TCFL2 (TCF7L2), TCF7L1) (dashed line; PPrel;40;63; activation; -->)
25. DSG2 leads to DSC2 (PPrel;29;30; missing interaction; -/-)
26. nucleus -- DES
27. Competition between plakoglobin and beta-catenin [nucleus] leads to Inhibition of Wnt/beta-catenin signaling [nucleus] (dashed line)
28. Inhibition of Wnt/beta-catenin signaling [nucleus] leads to Adipo-and fibrogenesis (dashed line)
29. Adipo-and fibrogenesis leads to Replacement of RV (later LV) myocardium by fibrofatty tissue (dashed line)
30. Cardiomyocyte detatchment leads to Apoptosis and/or necrosis (dashed line)
31. GJA1 -- GJA1 (PPrel;66;67; binding/association; ---)
32. Environmental factors, autonomic nervous system leads to Symptomatic arrhythmias (dashed line)
33. GJA1 -- GJA1 (PPrel;68;69; binding/association; ---)

Also drawn, without a connecting line: hsa:22801 hsa:3655 hsa:3672 hsa:3673 hsa:3674 hsa:3675 hsa:3676 hsa:3678 hsa:3679 hsa:3680 hsa:3685 hsa:8515 hsa:8516 (ITGA11, ITGA6, ITGA1, ITGA2, ITGA2B, ITGA3, ITGA4, ITGA5, ITGA7, ITGA9, ITGAV, ITGA10, ITGA8); hsa:1495 hsa:1496 hsa:29119 (CTNNA1, CTNNA2, CTNNA3); hsa:60 hsa:71 (ACTB, ACTG1); ECM-receptor interaction; SLC8A1; SGCD; SGCG; SGCA; SGCB; ATP2A2 [sarcoplasmic reticulum]; JUP [sarcoplasmic reticulum]; JUP; Cardiac muscle contraction; PKP2; DES; DSP; EMD [nucleus]; LMNA [nucleus]; Wnt signaling pathway [nucleus]; Gap junction

Genes and proteins (74): SGCD, CACNG3, CACNG2, CACNG5, CACNG4, CACNA2D3, CACNG8, CACNG7, CACNG6, CACNA1C, CACNA1D, CACNA1F, CACNA1S, CACNA2D1, CACNB1, CACNB2, CACNB3, CACNB4, CACNG1, CACNA2D2, CACNA2D4, RYR2, ATP2A2, SLC8A1, SGCG, SGCB, SGCA, DAG1, LAMA2, EMD, LMNA, DSC2, DSG2, JUP, PKP2, DSP, ITGA11, ITGA6, ITGA1, ITGA2, ITGA2B, ITGA3, ITGA4, ITGA5, ITGA7, ITGA9, ITGAV, ITGA10, ITGA8, ITGB1, ITGB3, ITGB4, ITGB5, ITGB6, ITGB7, ITGB8, ACTB, ACTG1, CDH2, CTNNA1, CTNNA2, CTNNA3, ACTN4, ACTN1, ACTN2, ACTN3, DES, LEF1, TCF7, TCF7L2, TCF7L1, CTNNB1, GJA1, DMD

Metabolites: Calcium (KEGG Compound C00076), Sodium (KEGG Compound C01330)

Diagram labels: Extracellular Matrix (ECM); Dystroglycan complex; Sarcolemma; Cardiac myocyte; Sarcoglycan complex; Z Disk; M Disk; Sarcoplasmic reticulum (SR); Adherens junction; Intermediate filament; Desmome; Nuclear localization of plakoglobin; Nucleus; Gap junction
Notes on components:
- SGCD: Original kegg element: gene;1;hsa:6444
- CACNG3: Original kegg element: gene;3;hsa:10368 hsa:10369 hsa:27091 hsa:27092 hsa:55799 hsa:59283 hsa:59284 hsa:59285 hsa:775 hsa:776 hsa:778 hsa:779 hsa:781 hsa:782 hsa:783 hsa:784 hsa:785 hsa:786 hsa:9254 hsa:93589
- CACNG2: Original kegg element: gene;3;hsa:10368 hsa:10369 hsa:27091 hsa:27092 hsa:55799 hsa:59283 hsa:59284 hsa:59285 hsa:775 hsa:776 hsa:778 hsa:779 hsa:781 hsa:782 hsa:783 hsa:784 hsa:785 hsa:786 hsa:9254 hsa:93589
- CACNG5: Original kegg element: gene;3;hsa:10368 hsa:10369 hsa:27091 hsa:27092 hsa:55799 hsa:59283 hsa:59284 hsa:59285 hsa:775 hsa:776 hsa:778 hsa:779 hsa:781 hsa:782 hsa:783 hsa:784 hsa:785 hsa:786 hsa:9254 hsa:93589
- CACNG4: Original kegg element: gene;3;hsa:10368 hsa:10369 hsa:27091 hsa:27092 hsa:55799 hsa:59283 hsa:59284 hsa:59285 hsa:775 hsa:776 hsa:778 hsa:779 hsa:781 hsa:782 hsa:783 hsa:784 hsa:785 hsa:786 hsa:9254 hsa:93589
- CACNA2D3: Original kegg element: gene;3;hsa:10368 hsa:10369 hsa:27091 hsa:27092 hsa:55799 hsa:59283 hsa:59284 hsa:59285 hsa:775 hsa:776 hsa:778 hsa:779 hsa:781 hsa:782 hsa:783 hsa:784 hsa:785 hsa:786 hsa:9254 hsa:93589
- CACNG8: Original kegg element: gene;3;hsa:10368 hsa:10369 hsa:27091 hsa:27092 hsa:55799 hsa:59283 hsa:59284 hsa:59285 hsa:775 hsa:776 hsa:778 hsa:779 hsa:781 hsa:782 hsa:783 hsa:784 hsa:785 hsa:786 hsa:9254 hsa:93589
- CACNG7: Original kegg element: gene;3;hsa:10368 hsa:10369 hsa:27091 hsa:27092 hsa:55799 hsa:59283 hsa:59284 hsa:59285 hsa:775 hsa:776 hsa:778 hsa:779 hsa:781 hsa:782 hsa:783 hsa:784 hsa:785 hsa:786 hsa:9254 hsa:93589
- CACNG6: Original kegg element: gene;3;hsa:10368 hsa:10369 hsa:27091 hsa:27092 hsa:55799 hsa:59283 hsa:59284 hsa:59285 hsa:775 hsa:776 hsa:778 hsa:779 hsa:781 hsa:782 hsa:783 hsa:784 hsa:785 hsa:786 hsa:9254 hsa:93589
- CACNA1C: Original kegg element: gene;3;hsa:10368 hsa:10369 hsa:27091 hsa:27092 hsa:55799 hsa:59283 hsa:59284 hsa:59285 hsa:775 hsa:776 hsa:778 hsa:779 hsa:781 hsa:782 hsa:783 hsa:784 hsa:785 hsa:786 hsa:9254 hsa:93589
- CACNA1D: Original kegg element: gene;3;hsa:10368 hsa:10369 hsa:27091 hsa:27092 hsa:55799 hsa:59283 hsa:59284 hsa:59285 hsa:775 hsa:776 hsa:778 hsa:779 hsa:781 hsa:782 hsa:783 hsa:784 hsa:785 hsa:786 hsa:9254 hsa:93589
- CACNA1F: Original kegg element: gene;3;hsa:10368 hsa:10369 hsa:27091 hsa:27092 hsa:55799 hsa:59283 hsa:59284 hsa:59285 hsa:775 hsa:776 hsa:778 hsa:779 hsa:781 hsa:782 hsa:783 hsa:784 hsa:785 hsa:786 hsa:9254 hsa:93589
- CACNA1S: Original kegg element: gene;3;hsa:10368 hsa:10369 hsa:27091 hsa:27092 hsa:55799 hsa:59283 hsa:59284 hsa:59285 hsa:775 hsa:776 hsa:778 hsa:779 hsa:781 hsa:782 hsa:783 hsa:784 hsa:785 hsa:786 hsa:9254 hsa:93589
- CACNA2D1: Original kegg element: gene;3;hsa:10368 hsa:10369 hsa:27091 hsa:27092 hsa:55799 hsa:59283 hsa:59284 hsa:59285 hsa:775 hsa:776 hsa:778 hsa:779 hsa:781 hsa:782 hsa:783 hsa:784 hsa:785 hsa:786 hsa:9254 hsa:93589
- CACNB1: Original kegg element: gene;3;hsa:10368 hsa:10369 hsa:27091 hsa:27092 hsa:55799 hsa:59283 hsa:59284 hsa:59285 hsa:775 hsa:776 hsa:778 hsa:779 hsa:781 hsa:782 hsa:783 hsa:784 hsa:785 hsa:786 hsa:9254 hsa:93589
- CACNB2: Original kegg element: gene;3;hsa:10368 hsa:10369 hsa:27091 hsa:27092 hsa:55799 hsa:59283 hsa:59284 hsa:59285 hsa:775 hsa:776 hsa:778 hsa:779 hsa:781 hsa:782 hsa:783 hsa:784 hsa:785 hsa:786 hsa:9254 hsa:93589
- CACNB3: Original kegg element: gene;3;hsa:10368 hsa:10369 hsa:27091 hsa:27092 hsa:55799 hsa:59283 hsa:59284 hsa:59285 hsa:775 hsa:776 hsa:778 hsa:779 hsa:781 hsa:782 hsa:783 hsa:784 hsa:785 hsa:786 hsa:9254 hsa:93589
- CACNB4: Original kegg element: gene;3;hsa:10368 hsa:10369 hsa:27091 hsa:27092 hsa:55799 hsa:59283 hsa:59284 hsa:59285 hsa:775 hsa:776 hsa:778 hsa:779 hsa:781 hsa:782 hsa:783 hsa:784 hsa:785 hsa:786 hsa:9254 hsa:93589
- CACNG1: Original kegg element: gene;3;hsa:10368 hsa:10369 hsa:27091 hsa:27092 hsa:55799 hsa:59283 hsa:59284 hsa:59285 hsa:775 hsa:776 hsa:778 hsa:779 hsa:781 hsa:782 hsa:783 hsa:784 hsa:785 hsa:786 hsa:9254 hsa:93589
- CACNA2D2: Original kegg element: gene;3;hsa:10368 hsa:10369 hsa:27091 hsa:27092 hsa:55799 hsa:59283 hsa:59284 hsa:59285 hsa:775 hsa:776 hsa:778 hsa:779 hsa:781 hsa:782 hsa:783 hsa:784 hsa:785 hsa:786 hsa:9254 hsa:93589
- CACNA2D4: Original kegg element: gene;3;hsa:10368 hsa:10369 hsa:27091 hsa:27092 hsa:55799 hsa:59283 hsa:59284 hsa:59285 hsa:775 hsa:776 hsa:778 hsa:779 hsa:781 hsa:782 hsa:783 hsa:784 hsa:785 hsa:786 hsa:9254 hsa:93589
- RYR2: Original kegg element: gene;4;hsa:6262
- ATP2A2: Original kegg element: gene;5;hsa:488
- SLC8A1: Original kegg element: gene;6;hsa:6546
- Cardiac muscle contraction: Original kegg element: map;7;path:hsa04260
- SGCG: Original kegg element: gene;8;hsa:6445
- SGCB: Original kegg element: gene;9;hsa:6443
- SGCA: Original kegg element: gene;10;hsa:6442
- DAG1: Original kegg element: gene;11;hsa:1605
- DAG1: Original kegg element: gene;12;hsa:1605
- LAMA2: Original kegg element: gene;13;hsa:3908
- ECM-receptor interaction: Original kegg element: map;14;path:hsa04512
- EMD: Original kegg element: gene;15;hsa:2010
- LMNA: Original kegg element: gene;16;hsa:4000
- DSC2: Original kegg element: gene;23;hsa:1824
- DSC2: Original kegg element: gene;24;hsa:1824
- DSG2: Original kegg element: gene;25;hsa:1829
- DSG2: Original kegg element: gene;26;hsa:1829
- DSC2: Original kegg element: gene;27;hsa:1824
- DSG2: Original kegg element: gene;28;hsa:1829
- DSG2: Original kegg element: gene;29;hsa:1829
- DSC2: Original kegg element: gene;30;hsa:1824
- JUP: Original kegg element: gene;31;hsa:3728
- PKP2: Original kegg element: gene;32;hsa:5318
- JUP: Original kegg element: gene;33;hsa:3728
- PKP2: Original kegg element: gene;34;hsa:5318
- PKP2: Original kegg element: gene;35;hsa:5318
- JUP: Original kegg element: gene;36;hsa:3728
- PKP2: Original kegg element: gene;37;hsa:5318
- JUP: Original kegg element: gene;38;hsa:3728
- PKP2: Original kegg element: gene;39;hsa:5318
- JUP: Original kegg element: gene;40;hsa:3728
- JUP: Original kegg element: gene;41;hsa:3728
- PKP2: Original kegg element: gene;42;hsa:5318
- DSP: Original kegg element: gene;43;hsa:1832
- DSP: Original kegg element: gene;44;hsa:1832
- DSP: Original kegg element: gene;45;hsa:1832
- Gap junction: Original kegg element: map;49;path:hsa04540
- Wnt signaling pathway: Original kegg element: map;50;path:hsa04310
- ITGA11: Original kegg element: gene;51;hsa:22801 hsa:3655 hsa:3672 hsa:3673 hsa:3674 hsa:3675 hsa:3676 hsa:3678 hsa:3679 hsa:3680 hsa:3685 hsa:8515 hsa:8516
- ITGA6: Original kegg element: gene;51;hsa:22801 hsa:3655 hsa:3672 hsa:3673 hsa:3674 hsa:3675 hsa:3676 hsa:3678 hsa:3679 hsa:3680 hsa:3685 hsa:8515 hsa:8516
- ITGA1: Original kegg element: gene;51;hsa:22801 hsa:3655 hsa:3672 hsa:3673 hsa:3674 hsa:3675 hsa:3676 hsa:3678 hsa:3679 hsa:3680 hsa:3685 hsa:8515 hsa:8516
- ITGA2: Original kegg element: gene;51;hsa:22801 hsa:3655 hsa:3672 hsa:3673 hsa:3674 hsa:3675 hsa:3676 hsa:3678 hsa:3679 hsa:3680 hsa:3685 hsa:8515 hsa:8516
- ITGA2B: Original kegg element: gene;51;hsa:22801 hsa:3655 hsa:3672 hsa:3673 hsa:3674 hsa:3675 hsa:3676 hsa:3678 hsa:3679 hsa:3680 hsa:3685 hsa:8515 hsa:8516
- ITGA3: Original kegg element: gene;51;hsa:22801 hsa:3655 hsa:3672 hsa:3673 hsa:3674 hsa:3675 hsa:3676 hsa:3678 hsa:3679 hsa:3680 hsa:3685 hsa:8515 hsa:8516
- ITGA4: Original kegg element: gene;51;hsa:22801 hsa:3655 hsa:3672 hsa:3673 hsa:3674 hsa:3675 hsa:3676 hsa:3678 hsa:3679 hsa:3680 hsa:3685 hsa:8515 hsa:8516
- ITGA5: Original kegg element: gene;51;hsa:22801 hsa:3655 hsa:3672 hsa:3673 hsa:3674 hsa:3675 hsa:3676 hsa:3678 hsa:3679 hsa:3680 hsa:3685 hsa:8515 hsa:8516
- ITGA7: Original kegg element: gene;51;hsa:22801 hsa:3655 hsa:3672 hsa:3673 hsa:3674 hsa:3675 hsa:3676 hsa:3678 hsa:3679 hsa:3680 hsa:3685 hsa:8515 hsa:8516
- ITGA9: Original kegg element: gene;51;hsa:22801 hsa:3655 hsa:3672 hsa:3673 hsa:3674 hsa:3675 hsa:3676 hsa:3678 hsa:3679 hsa:3680 hsa:3685 hsa:8515 hsa:8516
- ITGAV: Original kegg element: gene;51;hsa:22801 hsa:3655 hsa:3672 hsa:3673 hsa:3674 hsa:3675 hsa:3676 hsa:3678 hsa:3679 hsa:3680 hsa:3685 hsa:8515 hsa:8516
- ITGA10: Original kegg element: gene;51;hsa:22801 hsa:3655 hsa:3672 hsa:3673 hsa:3674 hsa:3675 hsa:3676 hsa:3678 hsa:3679 hsa:3680 hsa:3685 hsa:8515 hsa:8516
- ITGA8: Original kegg element: gene;51;hsa:22801 hsa:3655 hsa:3672 hsa:3673 hsa:3674 hsa:3675 hsa:3676 hsa:3678 hsa:3679 hsa:3680 hsa:3685 hsa:8515 hsa:8516
- ITGB1: Original kegg element: gene;52;hsa:3688 hsa:3690 hsa:3691 hsa:3693 hsa:3694 hsa:3695 hsa:3696
- INTB3 (ITGB3): Original kegg element: gene;52;hsa:3688 hsa:3690 hsa:3691 hsa:3693 hsa:3694 hsa:3695 hsa:3696
- ITGB4: Original kegg element: gene;52;hsa:3688 hsa:3690 hsa:3691 hsa:3693 hsa:3694 hsa:3695 hsa:3696
- ITGB5: Original kegg element: gene;52;hsa:3688 hsa:3690 hsa:3691 hsa:3693 hsa:3694 hsa:3695 hsa:3696
- ITGB6: Original kegg element: gene;52;hsa:3688 hsa:3690 hsa:3691 hsa:3693 hsa:3694 hsa:3695 hsa:3696
- ITGB7: Original kegg element: gene;52;hsa:3688 hsa:3690 hsa:3691 hsa:3693 hsa:3694 hsa:3695 hsa:3696
- ITGB8: Original kegg element: gene;52;hsa:3688 hsa:3690 hsa:3691 hsa:3693 hsa:3694 hsa:3695 hsa:3696
- ACTB: Original kegg element: gene;53;hsa:60 hsa:71
- ACTG1: Original kegg element: gene;53;hsa:60 hsa:71
- CDH2: Original kegg element: gene;55;hsa:1000
- CDH2: Original kegg element: gene;56;hsa:1000
- JUP: Original kegg element: gene;57;hsa:3728
- CTNNA1: Original kegg element: gene;58;hsa:1495 hsa:1496 hsa:29119
- CTNNA2: Original kegg element: gene;58;hsa:1495 hsa:1496 hsa:29119
- CTNNA3: Original kegg element: gene;58;hsa:1495 hsa:1496 hsa:29119
- ACTN4: Original kegg element: gene;59;hsa:81 hsa:87 hsa:88 hsa:89
- ACTN1: Original kegg element: gene;59;hsa:81 hsa:87 hsa:88 hsa:89
- ACTN2: Original kegg element: gene;59;hsa:81 hsa:87 hsa:88 hsa:89
- ACTN3: Original kegg element: gene;59;hsa:81 hsa:87 hsa:88 hsa:89
- JUP: Original kegg element: gene;60;hsa:3728
- CTNNA1: Original kegg element: gene;61;hsa:1495 hsa:1496 hsa:29119
- CTNNA2: Original kegg element: gene;61;hsa:1495 hsa:1496 hsa:29119
- CTNNA3: Original kegg element: gene;61;hsa:1495 hsa:1496 hsa:29119
- DES: Original kegg element: gene;62;hsa:1674
- LEF1: Original kegg element: gene;63;hsa:51176 hsa:6932 hsa:6934 hsa:83439
- TCF7: Original kegg element: gene;63;hsa:51176 hsa:6932 hsa:6934 hsa:83439
- TCFL2 (TCF7L2): Original kegg element: gene;63;hsa:51176 hsa:6932 hsa:6934 hsa:83439
- TCF7L1: Original kegg element: gene;63;hsa:51176 hsa:6932 hsa:6934 hsa:83439
- CTNNB1: Original kegg element: gene;64;hsa:1499
- ACTB: Original kegg element: gene;65;hsa:60 hsa:71
- ACTG1: Original kegg element: gene;65;hsa:60 hsa:71
- GJA1: Original kegg element: gene;68;hsa:2697
- GJA1: Original kegg element: gene;67;hsa:2697
- GJA1: Original kegg element: gene;66;hsa:2697
- GJA1: Original kegg element: gene;69;hsa:2697
- DSP: Original kegg element: gene;48;hsa:1832
- DSP: Original kegg element: gene;47;hsa:1832
- DSP: Original kegg element: gene;46;hsa:1832
- DMD: Original kegg element: gene;17;hsa:1756
- DES: Original kegg element: gene;54;hsa:1674